Automatic matches of the figure's words to Homo sapiens gene names (unchecked): ANGPT1, TM7SF2, CYBB, CYBA, NCF2, NCF4, NCF1, DECR1, GNAQ, GNA11, GNA14, GNA15, GPLD1, PLD1, PLD2, PLD3, PLD4, PLD5, PLD6, PRRT2, PRKCA, PRKCB, PRKCD, PRKCE, PRKCG, PRKCH, PRKCI, PRKCQ, PRKCZ, PRKD3

Caption: A schimatic signaling pathway for the AT1-mediated, NOX2-derived ROS production. The AT1R activation results in activation of phospholipase D (PLD) and protein kinase C (PKC), which then results in phosphorylation of p47phox, the cytosolic regulatory subunit of NOX2. The phosphorylated p47phox, along with other NOX2 subunits p67phox and p40phox, translocate towards and bind to the plasma membrane-bound gp91phox, the catalytic subunit of NOX2. Such multisubunit assembly results in activation of the whole NOX2 system, producing superoxide (O2").
Paper: The link between angiotensin II-mediated anxiety and mood disorders with NADPH oxidase-induced oxidative stress. Feng Liu, et al. Int J Physiol Pathophysiol Pharmacol. 2012;4(1):28-35. PMC3312460, F1
Pathway figure: Schimatic signaling pathway for the AT1-mediated, NOX2-derived ROS production
